Candidate Homo sapiens genes, from OCR of the figure and alias matching: G6PD, PGM3, F2, TKT, GAPDH, PSAT1, PHGDH, PKM, ME1, ASNS, GLS, GPT

Caption: Metabolic reprogramming in triple-negative breast cancer (TNBC). TNBC upregulates several key glycolytic enzymes and transporters such as GLUT, HK, LDH, and MCT, therefore displaying high rate of glycolysis and glycolytic branched pathways, including serine synthesis and pentose phosphate pathway (PPP) for NADPH generation, and hexosamine biosynthetic pathway (HBP) for protein glycosylation. Other pathways such as fatty acid oxidation (FAO), glutaminolysis and cystine uptake are also induced in TNBC to meet its bioenergetic or biosynthetic demands, and mitigate reactive oxygen species (ROS) that is generated from oxidative phosphorylation (OXPHOS). Enzymes that are upregulated in TNBC are shown as light-yellow ovals, and enzymes downregulated in TNBC are shown as gray ovals.
Paper: Metabolic reprogramming in triple-negative breast cancer. Zhanyu Wang, et al. Cancer Biol Med. 2020 Feb 15;17(1):44-59. PMC7142847, F1
Pathway figure: Metabolic reprogramming in triple-negative breast cancer (TNBC)
